WNT3A: pathway-derived functional interactions
Reactome functional interaction network. Organism: Homo sapiens.

- WNT3A acts on [activation] AMER1, LEF1, PI4K2A, PPP2R5A.
- WNT3A acts on [catalysis, same complex, shared input] DVL1, DVL2, DVL3.
- WNT3A acts on [catalysis, shared input] RPS27A, UBA52, UBB, UBC.
- WNT3A acts on and is inhibited (-) by [activation, inhibition] TBX6.
- WNT3A inhibits (-) [inhibition, same complex, same reaction, shared input] AXIN1, GSK3B.
- WNT3A inhibits (-) [inhibition, same complex, shared input] FZD1, FZD2.
- WNT3A inhibits (-) [inhibition, shared input] WNT1, WNT8A, WNT8B.
- WNT3A inhibits (-) and is acted on by [activation, inhibition] CSNK1D, CSNK1E.
- WNT3A is acted on by [activation, inhibition] CSNK1A1.
- WNT3A is acted on by [activation, same complex] CAV1.
- WNT3A is acted on by [activation] CSNK1G1, TMED5.
- WNT3A is acted on by [catalysis] CSNK1G2, PORCN, USP8.
- WNT3A is functionally linked, without direction, to [activation, catalysis, inhibition, same reaction, shared input] CTNNB1.
- WNT3A is functionally linked, without direction, to [activation, inhibition, shared input] APC.
- WNT3A is functionally linked, without direction, to [activation, inhibition] MITF.
- WNT3A is functionally linked, without direction, to [same complex, same reaction, shared input] SFRP1, SFRP2, WIF1.
- WNT3A is functionally linked, without direction, to [same complex, shared input] ATP6AP2, FZD10, FZD3, FZD4, FZD5, FZD6, FZD7, FZD8, FZD9, GSK3A, LRP5, LRP6, RNF43, RYK, WLS, ZNRF3.
- WNT3A is functionally linked, without direction, to [same reaction, shared input] DKK1, WNT5A.
- WNT3A is functionally linked, without direction, to [same reaction] BMP4, CREBBP, EP300, FGF4, FGF8, FGFR1, GBX2, KAT2B, KREMEN2, MAML1, MAML2, MAML3, MSGN1, MYB, NOTCH1, POU5F1, RBPJ, SNW1, SOST, SOX2, TBXT, TFAP2A, TFAP2C, WNT4, WNT9A.
- WNT3A is functionally linked, without direction, to [shared input] IGFBP4.
- WNT3A is inhibited by (-) [inhibition] CER1, SFRP4.